Organism: Homo sapiens
Source: UniProt family, family

Members (3):
- PCMT1, PCMTD1, PCMTD2

Category: Methyltransferase superfamily, L-isoaspartyl/D-aspartyl protein methyltransferase